CTU1 (Homo sapiens): relations recorded in Comparative Toxicogenomics Database

CTU1 is affected by N(alpha)-methyl-L-tryptophan [PMID 31054353]; aristolochic acid A [PMID 33212167]; benzo[a]pyrene [PMID 27901495, 30157460]; cisplatin [PMID 27392435]; copper(II) sulfate [PMID 19549813]; paracetamol [PMID 22230336]; sunitinib [PMID 31533062]; valproic acid [PMID 29154799].